Candidate Homo sapiens genes, from OCR of the figure and alias matching: ASL, P2RY11, FPR2, PANX1

Caption: Model of ion transport regulation by LXA4 and RvD1 enabling the restoration of ASL height in CF human bronchial epithelial cells. LXA4 and RvD1 induce a calcium-dependent airway surface liquid (ASL) layer height increase in human CF bronchial epithelial cell lines and primary cultures (; ; ; ; ). This effect involves binding to the FPR2 receptor, stimulation of an ATP secretion into the airway lumen via pannexin 1 channels (Panx1), and subsequent activation of P2Yx purino-receptors, including P2Y11 which leads to a rise in both intracellular cAMP and calcium mobilization by stimulation of adenylate cyclase (AC) activity and inositol 3 phosphate (IP3) signaling pathway. Intracellular calcium and cAMP increases induce stimulation of calcium-activated chloride channel and inhibition of ENaC channel inhibition.
Paper: The Role of Specialized Pro-Resolving Mediators in Cystic Fibrosis Airways Disease. Maelle Briottet, et al. Front Pharmacol. 2020;11:1290. PMC7493015, F5
Pathway figure: Ion transport regulation by LXA4 and RvD1 enabling the restoration of ASL height in CF human bronchial epithelial cells
